PDZK1IP1 (Homo sapiens): relations recorded in Comparative Toxicogenomics Database
Gene-to-gene relations here were derived automatically, often by joining two papers through a shared chemical. They need not mean that one gene acts on the other.

PDZK1IP1 is affected by 2,3,7,8-tetrachlorodibenzodioxine [PMID 20106945, 22298810]; Arsenic [PMID 32525701]; CGP 52608 [PMID 28238834]; Lactic Acid [PMID 30851411]; O-methyleugenol [PMID 32234424]; Resveratrol [PMID 17257620]; aflatoxin B1 [PMID 27153756, 32234424]; benzene [PMID 19162166]; benzo[a]pyrene [PMID 20106945, 27901495]; bisphenol A [PMID 22576693, 25181051, 31601247]; calcitriol [PMID 21592394, 26485663]; cisplatin [PMID 27392435]; copper(II) sulfate [PMID 19549813]; cyclosporin A [PMID 19770486, 20106945, 27989131]; disodium selenite [PMID 18175754]; fulvestrant [PMID 31601247]; gemcitabine [PMID 17039268]; hydrogen peroxide [PMID 20044591]; nickel atom [PMID 25583101]; paracetamol [PMID 29067470]; perfluorononanoic acid [PMID 32588087]; perfluorooctane-1-sulfonic acid [PMID 27153767]; sulforaphane [PMID 31838189]; testosterone [PMID 21592394, 33359661]; troglitazone [PMID 25572481].
PDZK1IP1 is affected by valproic acid [PMID 29154799]; zoledronic acid [PMID 24714768].
PDZK1IP1 is in a complex with RORA.